Ccdc186 (MGI:MGI:2445022)
Organism: Mus musculus
Type: Gene Ontology causal activity model

Annotated activities:
- Ccdc186 acts causally upstream of or within response to bacterium [expression pattern: PMID 23012479]
- Ccdc186 acts causally upstream of or within glucose homeostasis [mutant phenotype: PMID 27293546]
- Ccdc186 acts causally upstream of or within vesicle cytoskeletal trafficking [mutant phenotype: PMID 27293546]
- Ccdc186 acts causally upstream of or within insulin secretion involved in cellular response to glucose stimulus [mutant phenotype: PMID 27293546]
Other statements:
- Ccdc186 (located in Golgi apparatus) [direct assay: PMID 27293546]